Kinetic measurements of one enzymatic reaction
Hepatitis E virus: Cysteine endopeptidases (EC 3.4.22), ORF1 (Q81862), ORF3 (Q81870). Source: The Hepatitis E virus intraviral interactome (PMID 26463011).
  - forward direction

Reaction: ORF3 protein + Pvx <-> ORF3 protein-Pvx complex (SABIO-RK)